Organism: Homo sapiens
Source: UniProt family, family

Members (7):
1. CHI3L1, CHI3L2, CHIA, CHID1, CHIT1, CTBS, OVGP1

Category: Glycosyl hydrolase 18